tRNA-dihydrouridine synthase 4
KEGG ortholog K05545
Symbol: DUS4
EC: 1.3.1.90

[Functional classification]
- KEGG Orthology (KO) > Brite Hierarchies > Protein families: genetic information processing > Transfer RNA biogenesis
- Enzymes > 1. Oxidoreductases > 1.3  Acting on the CH-CH group of donors > 1.3.1  With NAD+ or NADP+ as acceptor > 1.3.1.90  tRNA-dihydrouridine20a/20b synthase [NAD(P)+]
- Transfer RNA biogenesis > Eukaryotic type > tRNA modification factors > Dihydorouridine synthases

[Genes in model organisms]
- Homo sapiens (human): DUS4L, DUS4L-BCAP29
- Mus musculus (house mouse): Dus4l
- Drosophila melanogaster (fruit fly): Dus4
- Caenorhabditis elegans (nematode): C45G9.2
- Saccharomyces cerevisiae (budding yeast): DUS4
- Rattus norvegicus (rat): Dus4l
- Danio rerio (zebrafish): dus4l
- Schizosaccharomyces pombe (fission yeast): dus4

[Cross-references]
- COG: COG0042
- GO: 0017150

[References]
- Xing F et al. The specificities of four yeast dihydrouridine synthases for cytoplasmic tRNAs. J Biol Chem 279:17850-60 (2004) PMID:14970222
- de Crecy-Lagard V. Identification of genes encoding tRNA modification enzymes by comparative genomics. Methods Enzymol 425:153-83 (2007) PMID:17673083
